Deletions in the AMER1 gene destabilize the destruction complex

Organism: Homo sapiens
Source: Reactome R-HSA-5467343

Genomic deletions of the entire AMER1/WTX gene occur in about 12% of Wilms tumors, a pediatric kidney cancer. Nonsense and missense mutations have also been identified (Ruteshouser et al, 2008; Wegert et al, 2009). AMER1 is a known component of the destruction complex and interacts directly with beta-catenin through the C-terminal half (Major et al, 2007). siRNA depletion of AMER1 in mammalian cells stabilizes cellular beta-catenin levels and increases the expression of a beta-catenin-dependent reporter gene, suggesting that AMER1 is a tumor suppressor gene (Major et al, 2007; reviewed in Huff, 2011).
Evidence (PubMed): 19760609, 21248786, 18311776, 17510365

Parent pathway: Signaling by AMER1 mutants

Steps:

Step 1. Deletions of the AMER1 gene prevent expression of AMER1 protein
Inputs: defective AMER1 gene
Location: nucleoplasm
Genomic deletions of the entire AMER1/WTX gene occur in about 12% of Wilms tumors, a pediatric kidney cancer. Nonsense and missense mutations have also been identified (Ruteshouser et al, 2008; Wegert et al, 2009). AMER1 is a known component of the destruction complex and interacts directly with beta-catenin through the C-terminal half (Major et al, 2007). siRNA depletion of AMER1 in mammalian cells stabilizes cellular beta-catenin levels and increases the expression of a beta-catenin-dependent reporter gene, suggesting that AMER1 is a tumor suppressor gene (Major et al, 2007; reviewed in Huff, 2011).
Where:
  defective AMER1 gene: with Deletion of residues 63404997 to 63425624
Evidence (PubMed): 19760609, 21248786, 18311776, 17204608, 17510365

Members (1): AMER1